RGS3
Organism: Homo sapiens
Identifier: P49796
Protein name: Regulator of G protein signaling 3

Regulation collected from pathway and interaction resources:
HIPK3 (Homeodomain-interacting protein kinase 3) acts on RGS3 [HPRD, PhosphoPoint; PMID 15231748]
MAPK12 (Mitogen-activated protein kinase 12) acts on RGS3 [HPRD, PhosphoPoint; PMID 16637659]
FOXP3 (Forkhead box protein P3) regulates transcription of RGS3 [HTRIdb; PMID 20554955]
hsa-miR-126 targets the mRNA of RGS3 [miRTarBase; PMID 27754994]
Binding partners, no direction known: EFNB1 [HINT, HPRD, KEGG, SPIKE; PMID 11301003, 33961781, 16189514]; EFNB2 [HINT, HPRD; PMID 15458844, 33961781]; YWHAB [DOMINO, HPRD, SPIKE; PMID 10862767, 11985497]; YWHAE [HPRD, SPIKE; PMID 11985497, 16189514]; YWHAZ [HPRD, Lit-BM-17; PMID 11985497, 16160139, 20347994]

Intercellular roles and location: intracellular, plasma membrane, receptor